N-(2-naphthalenyl)-((3,5-dibromo-2,4-dihydroxyphenyl)methylene)glycine hydrazide
organism not stated, Comparative Toxicogenomics Database, MeSH C548779

N-(2-naphthalenyl)-((3,5-dibromo-2,4-dihydroxyphenyl)methylene)glycine hydrazide results in decreased activity of protein:
- CFTR (PMID 21707078)
